Pathway: thiamine diphosphate biosynthesis
Organism: Shewanella sp. (strain ANA-3)

Class: Cofactor biosynthesis

Member: Thiazole synthase, gene thiG (Shewana3_1940), UniProt A0KWK2, EC 2.8.1.10
  [ThiS sulfur-carrier protein]-C-terminal-Gly-aminoethanethioate + 2-iminoacetate + 1-deoxy-D-xylulose 5-phosphate = [ThiS sulfur-carrier protein]-C-terminal Gly-Gly + 2-[(2R,5Z)-2-carboxy-4-methylthiazol-5(2H)-ylidene]ethyl phosphate + 2 H2O + H(+) [RHEA:26297]
  Location: Cytoplasm
  Evidence for the pathway: by sequence model
Member: tRNA sulfurtransferase, gene thiI (Shewana3_2896), UniProt A0KZA4, EC 2.8.1.4
  [ThiI sulfur-carrier protein]-S-sulfanyl-L-cysteine + a uridine in tRNA + 2 reduced [2Fe-2S]-[ferredoxin] + ATP + H(+) = [ThiI sulfur-carrier protein]-L-cysteine + a 4-thiouridine in tRNA + 2 oxidized [2Fe-2S]-[ferredoxin] + AMP + diphosphate [RHEA:24176]
  [ThiS sulfur-carrier protein]-C-terminal Gly-Gly-AMP + S-sulfanyl-L-cysteinyl-[cysteine desulfurase] + AH2 = [ThiS sulfur-carrier protein]-C-terminal-Gly-aminoethanethioate + L-cysteinyl-[cysteine desulfurase] + A + AMP + 2 H(+) [RHEA:43340]
  Location: Cytoplasm
  Function: Catalyzes the ATP-dependent transfer of a sulfur to tRNA to produce 4-thiouridine in position 8 of tRNAs, which functions as a near-UV photosensor. Also catalyzes the transfer of sulfur to the sulfur carrier protein ThiS, forming ThiS-thiocarboxylate. This is a step in the synthesis of thiazole, in the thiamine biosynthesis pathway. The sulfur is donated as persulfide by IscS.
  Evidence for the pathway: by sequence model
